Pathway figure: Effect of CagA on the epithelial cell’s growth and development of gastric cancer by activating certain signaling pathways
Paper: The bacterial microbiome and cancer: development, diagnosis, treatment, and future directions. Hasnaa H. Qasem, et al. Clin Exp Med. 2024 Nov 28;25(1). PMC11604675, F2
Possible Homo sapiens genes, matched automatically to the figure's text: TP53, TP63, TP73, RUNX3, S100A8, PIK3CA, PIK3CB, PIK3CD, PIK3CG, PIK3R3, PIK3R4, PIK3R5, PIK3R6, PIK3R1, PIK3R2, AKT1, AKT2, AKT3, WNT1, WNT2, WNT2B, WNT3, WNT3A, WNT4, WNT6, WNT7A, WNT7B, WNT8A, WNT8B, WNT9A, WNT9B, WNT10A, WNT10B, WNT11, WNT16, WNT5A, WNT5B

Caption: Effect of CagA on the epithelial cell’s growth and development of gastric cancer by activating certain signaling pathways. Created with BioRender.com
